MNXR149230: reaction in the MetaNetX namespace

Reaction: 5-Chloro-2-hydroxymuconic semialdehyde (MNXM1369291) = (2E,4Z)-2-hydroxy-6-oxohexa-2,4-dienoate (MNXM726700) + chloride (MNXM735978)
Not balanced or not checked.
Compounds:
- 5-Chloro-2-hydroxymuconic semialdehyde (MNXM1369291; keggC:C07089), C6H5ClO4, charge 0, SMILES O=C/C(Cl)=C\C=C(\O)C(=O)O
- (2E,4Z)-2-hydroxy-6-oxohexa-2,4-dienoate (MNXM726700; chebi:66943), C6H5O4, charge -1, SMILES O=C/C=C\C=C(\O)C(=O)[O-]
- chloride (MNXM735978; chebi:17996), Cl, charge -1, SMILES [Cl-]
EC numbers: 1.97.1.-

The same reaction in each source database:
- KEGG R05504: 5-Chloro-2-hydroxymuconic semialdehyde + H+ <=> 2-Hydroxymuconate semialdehyde + Cl-
